# Transferred to 3.5.99.14
EC 4.2.1.78
Class: Lyases > Carbon-oxygen lyases > Hydro-lyases

Comment
- Transferred entry: (S)-norcoclaurine synthase. Now 3.5.99.14, (S)-norcoclaurine synthase

History
- EC 4.2.1.78 created 1984, modified 1999, deleted 2024
